Pathway figure: The common symbiosis signaling pathway among the orphan crops
Paper: The draft genomes of five agriculturally important African orphan crops. Yue Chang, et al. Gigascience. 2019 Mar;8(3):giy152. PMC6405277, Figure 5:
Candidate Homo sapiens genes, from OCR of the figure and alias matching: NIN, SH2D3A, NFYC, NFYA, NFYB

Caption: The common symbiosis signaling pathway among the orphan crops. Sixteen root nodulation symbiosis signal (Sym) pathway genes were identified in three legumes (Vigna subterranea, Lablab purpureus, and Faidherbia albida) and two non-legumes (Sclerocarya birrea and Moringa oleifera). Lj, Lotus japonicus; Mt, Medicago truncatula; LCOs, Lipochitooligosaccharides.
